Regulon: L10_leader regulon
Species: Streptococcus gallolyticus UCN34
Database: RegPrecise 3
Biological process: Ribosome biogenesis
Regulator family: RF00557
Regulog: L10_leader - Streptococcaceae
Regulator type: RNA regulatory element
Size: 2 genes in 1 operons
Method: comparative genomics reconstruction; positions are relative to the first gene's start codon

Regulated operons:
Operon rplJ-rplL
  Element: GGTTTTGTAATGAAA... at -165 (score 78)
  rplJ (GALLO_1248): LSU ribosomal protein L10p (P0)
  rplL (GALLO_1247): LSU ribosomal protein L7/L12 (P1/P2)
